NDUFC2 (Homo sapiens): relations recorded in Comparative Toxicogenomics Database
Pathway Commons computed the links between genes from records about chemicals. Many just mean that two genes share a chemical or a treatment in the cited papers.

NDUFC2 has its expression controlled by INS [PMID 28628672].
NDUFC2 is affected by 1-nitropyrene [PMID 29078374]; 3-isobutyl-1-methyl-7H-xanthine [PMID 28628672]; 3-methyladenine [PMID 29078374]; Aflatoxin B2 alpha [PMID 30157460]; aristolochic acid A [PMID 33212167]; benzo[a]pyrene [PMID 26238291, 27195522, 30157460]; benzo[e]pyrene [PMID 30157460]; bisphenol A [PMID 28628672, 29027980, 29275510, 30816183, 30903817, 32528016 and 1 more]; bisphenol F [PMID 28628672]; cannabidiol [PMID 27714895]; copper(II) sulfate [PMID 19549813]; cyclosporin A [PMID 20106945, 25562108]; dexamethasone [PMID 28628672]; doxorubicin [PMID 29803840]; indometacin [PMID 28628672]; isotretinoin [PMID 20436886]; methapyrilene [PMID 30157460]; nickel atom [PMID 14575637]; paracetamol [PMID 25704631, 31059760]; phenobarbital [PMID 19159669]; polychlorobiphenyl [PMID 21334430]; taurine [PMID 29078374]; trichostatin A [PMID 14575637]; urethane [PMID 28818685].